MNXR181928: aldehyde dehydrogenase [NAD(P)+]

Reaction: NADH + (11Z, 13Z)-icosa-11,13-dienoate = Palustradienal + NAD(+) + H2O
Not balanced or not checked.
Compounds:
- NADH (MNXM10; chebi:57945), C21H27N7O14P2, charge -2, SMILES NC(=O)C1=CN([C@@H]2O[C@H](COP(=O)([O-])OP(=O)([O-])OC[C@H]3O[C@@H](N4C=NC5=C4N=CN=C5N)[C@H](O)[C@@H]3O)[C@@H](O)[C@H]2O)C=CC1
- (11Z, 13Z)-icosa-11,13-dienoate (MNXM40789; metacycM:CPD-9792), C20H35O2, charge -1, SMILES CCCCCC/C=C\C=C/CCCCCCCCCC(=O)[O-]
- Palustradienal (MNXM7620; chebi:81595), C20H30O, charge 0, SMILES CC(C)C1=CC2=C(CC1)[C@@]1(C)CCC[C@@](C)(C=O)[C@@H]1CC2
- NAD(+) (MNXM8; chebi:57540), C21H26N7O14P2, charge -1, SMILES NC(=O)C1=CC=C[N+]([C@@H]2O[C@H](COP(=O)([O-])OP(=O)([O-])OC[C@H]3O[C@@H](N4C=NC5=C4N=CN=C5N)[C@H](O)[C@@H]3O)[C@@H](O)[C@H]2O)=C1
- H2O (WATER; mnx:WATER), H2O, charge 0, SMILES [H]O[H]
EC numbers: 1.2.1.5 (aldehyde dehydrogenase [NAD(P)(+)])

The same reaction in each source database:
- ModelSEED rxn36618 (aldehyde dehydrogenase [NAD(P)+]; ALDEHYDE-DEHYDROGENASE-NADORNOP+-RXN.c.metaexp.CPD-8716_CPD-9792_NAD_NADH; ALDH; aldehyde:NAD(P)+ oxidoreductase): H2O + NAD + 4 H+ + Palustradienal = NADH + 11Z, 13Z-eicosadienoate
